# Fudosteine (JP18/INN)
KEGG drug D01845
Also called: Cleanal (TN)

[Properties]
Formula: C6H13NO3S
Exact mass: 179.0616
Mol weight: 179.24

[Efficacy]
Mucolytic, Expectorant

[Classification]
Therapeutic category of drugs in Japan > 2  Agents affecting individual organs > 22  Respiratory organ agents > 223  Expectorants > 2233  Cysteines
Drugs listed in the Japanese Pharmacopoeia > Chemicals
New drug approvals in Japan [br08318.html] > Drugs with new active ingredients
New drug approvals in the USA, Europe and Japan [br08328.html] > Approval dates by FDA, EMA and PMDA

[Comment]
Cysteine derivative
Therapeutic category: 2233
Product: D01845<JP>

[Cross-references]
CAS: 13189-98-5
PubChem: 7848907
LigandBox: D01845
NIKKAJI: J880.425G
